Regulation of expression of hyperalgesic priming by estrogen receptor alpha in the rat
Regulation of expression of hyperalgesic priming by estrogen receptor alpha in the rat. Luiz F. Ferrari, et al. J Pain. ;18(5):574-582. PMC5429204, Fig. 4

In the primed nociceptor, neuroplasticity manifests as a PKCε-dependent mechanical hyperalgesia , , , . While in the normal nociceptor PGE2 induces hyperalgesia by activating PKA, which lasts ~2h 2, in the primed nociceptor an autocrine signaling pathway at the plasma membrane is also triggered, culminating in the activation of PKCε, prolonging the PGE2-induced hyperalgesia to more than 4 h , . The activation of this additional pathway involves the transport of cAMP, produced by adenyl cyclase (AC) stimulation, across the plasma membrane into the extracellular compartment. In sequence, cAMP is metabolized to AMP and then adenosine, by ecto-phosphodiesterase (PDE) and ecto-5′nucleotidase (E5NT), respectively, ultimately activating Gi-coupled A1 adenosine receptor (A1). This stimulates PKCε, responsible for the late component of PGE2-induced hyperalgesia in the hyperalgesic priming. While this autocrine mechanism is present in both males and females, in females (bigger circle) it is regulated by estrogen, which acts at the estrogen receptor alpha (EsRα), regulating either the expression or the activity, or both, of the E5NT, thus modulating the conversion of AMP to adenosine, and the downstream signaling that will produce PKCε-dependent hyperalgesia. The regulation of E5NT by EsRα has been suggested to involve either a genomic mechanism, regulating the expression of this enzyme, or the interaction between EsRα and E5NT, directly or through second messengers. In the first case, transcription factors such as AP-1 and Sp1, which are active at the E5NT gene promoter , , are regulated by activation of EsRα , , . Of note, this interaction has been observed in hippocampal neurons, and associated to differences in neuroplasticity between the sexes . The second possibility would be the direct interaction of the receptor with the enzyme, supported by studies demonstrating co-immunoprecipitation of estrogen receptors and E5NT, suggesting that these elements can interact through physical association . In addition, activation of messengers/kinases that increase either the expression or the activity of the E5NT, such as PKC, has also been reported , , . Hence, even though these signaling pathways have not been demonstrated in nociceptors, it is plausible that they are involved in the regulation of processes in which E5NT plays a role, therefore explaining why the knock down of EsRα in the nociceptor impairs the expression of priming in females.

Possible Homo sapiens genes, matched automatically to the figure's text: ADCY6, ADCY5, PDE2A, PDE3A, MFAP1, ADCY3, ADCY4, ADCY10, PDE6C, PDE10A, PDE4D, PDE6A, PDE9A, ADCY7, ADCY8, ADCY9, PDE7B, PDE1B, PDE6B, PDE8B, PDE1C, PDE3B, PDE4A, ADCY2, PDE8A, BRAF, ARAF, PDE7A, PDE1A, PDE4C, ADCY1, RAF1, PDE11A, PDE4B
